LncRNA-MALAT1 Regulates Cancer Glucose Metabolism in Prostate Cancer via MYBL2/mTOR Axis
LncRNA-MALAT1 Regulates Cancer Glucose Metabolism in Prostate Cancer via MYBL2/mTOR Axis. Xiangyu Mu, et al. Oxid Med Cell Longev. 2022;2022:8693259. PMC9086835, F7

Model: MALAT1 regulates MYBL2 and mediates mTOR pathway in PCa, MALAT1/MYBL2/mTOR plays an important role in glucose metabolism and may participate in Warburg effect in prostate cancer.

Automatic matches of the figure's words to Homo sapiens gene names (unchecked): LDHA, MTOR, SRSF1
Automatic matches of the figure's words to Mus musculus gene names (unchecked): Ldha, Mtor, Srsf1
